Pathway figure: Three pathways contribute to cellular BH4 levels, the synthesis pathway, the salvage pathway and the recycling pathway
Paper: Analgesia by inhibiting tetrahydobiopterin synthesis. Michael Costigan, et al. Curr Opin Pharmacol. ;12(1):92-99. PMC3288148, F1
Automatic matches of the figure's words to Homo sapiens gene names (unchecked): GCH1, AR, SPR, DHFR

Caption: Three pathways contribute to cellular BH4 levels, the synthesis pathway, the salvage pathway and the recycling pathway. BH4 is an essential cofactor for all the nitric oxide synthase enzymes (NOS); tyrosine hydroxylase (TyrOH); tryptophan hydroxylase (TrpOH) and phenylalanine hydroxylase (PheOH). Known inhibitors of these pathways include 2,4 diamino-6-hydroxypyrimidine (DAHP) and methotrexate (MTX). Enzymes shown are GTP cyclohydroxylase 1 (GCH1); 6-pyruvoyl tetrahydrobiopterin synthase (PTS); sepiapterin reductase (SPR); aldose reductase (AR); carbonyl reductase (CR); dihydrofolate reductase (DHFR); pterin-4α-carbinolamine dehydratase (PCBD) and quinonoid-dihydrobiopterin reductase (QDPR).
